ROS Detoxification in Escherichia coli DH1
Subsystem of iECDH1ME8569_1439, a genome-scale metabolic model of Escherichia coli DH1. It holds 2 reactions and 4 genes.
The model file names no subsystems; reactions are grouped by the subsystem or pathway that their identifiers have in BiGG, VMH, KEGG or MetaCyc, so a group may be only a fragment of its pathway.

1. Catalase, EC 1.11.1.21, 1.11.1.6
   2 Hydrogen peroxide -> 2 H2O + O2  (cytosol)
   Genes: katE or katG Closed in the default model.

2. Superoxide dismutase, EC 1.15.1.1
   2 H+ + 2 Superoxide anion -> Hydrogen peroxide + O2  (cytosol)
   Genes: sodA or sodB Closed in the default model.

Genes: katE, katG, sodA, sodB